EC 1.14.11.17: taurine dioxygenase (BRENDA) (part 1 of 2)
Synonyms: 2-aminoethanesulfonate dioxygenase, 2-aminoethanesulfonic acid/alpha-ketoglutarate dioxygenase, alpha-ketoglutarate-dependent dioxygenase, alpha-ketoglutarate-dependent taurine dioxygenase, alpha-ketoglutarate/taurine dioxygenase, AtsK, Fe(II)/2-oxoglutarate-dependent taurine dioxygenase, Fe(II)/alpha-ketoglutarate-dependent taurine dioxygenase, oxygenative alkylsulfatase, SSI3, TauD, TauD-{FeNO}7, taurine (2-aminoethanesulfonate)/2-oxoglutarate dioxygenase, taurine alpha ketoglutarate dioxygenase, taurine alpha-ketoglutarate dioxygenase, taurine dioxygenase, taurine hydroxylase, taurine-alpha-ketoglutarate dioxygenase, taurine/2-oxoglutarate dioxygenase, taurine/alpha-ketoglutarate dioxygenase, taurine/alpha-ketoglutarate-dependent dioxygenase, taurine/alphaKG dioxygenase, taurine/alphaKGD, taurine: alpha-ketoglutarate dioxygenase, taurine:alpha-ketoglutarate dioxygenase
BRENDA pathways: taurine degradation
KEGG pathways: Sulfur metabolism; Taurine and hypotaurine metabolism
MetaCyc pathways: taurine degradation IV

Protein in Escherichia coli: studied in [Eichhorn 1997, Price 2005, Proshlyakov 2004, Riggs-Gelasco 2004, Luo 2006, Kalliri 2005, Bollinger 2005, Koehntop 2006, Grzyska 2007a, Neidig 2007, Sinnecker 2007, Grzyska 2007b, McCusker 2009b, Ye 2010, Matsuda 2012, Knauer 2012, Casey 2013]; tauD (P37610) [Elkins 2002, O'Brien 2003, de Visser 2007, Muthukumaran 2007, Godfrey 2008, Ye 2009, McCusker 2009a, Wetzl 2016, Henderson 2015, Alvarez-Barcia 2017, Davis 2019, Ali 2022, John 2019a, Li 2018, John 2019b]
Reaction and mechanism in Escherichia coli: taurine + 2-oxoglutarate + O2 = sulfite + aminoacetaldehyde + succinate + CO2 (mechanism) [Price 2005, Riggs-Gelasco 2004]; taurine + 2-oxoglutarate + O2 = sulfite + aminoacetaldehyde + succinate + CO2 (the TauD mechanism begins with the bidentate coordination of 2-oxoglutarate to Fe(II) displacing two water ligands. Taurine then binds to the active site resulting in the displacement of the apical H2O and formation of a 5-coordinate Fe(II) center. O2 binds to the open coordination site on Fe(II), yielding an Fe(III)-superoxo species. Subsequent oxidative decarboxylation of 2-oxoglutarate leads to formation of a Fe(IV)=O intermediate that triggers hydroxylation of the C1 carbon of taurine via hydrogen atom abstraction and radical rebound chemistry The hydroxylated taurine spontaneously decomposes to sulfite and aminoacetaldehyde) [Casey 2013]; taurine + 2-oxoglutarate + O2 = sulfite + aminoacetaldehyde + succinate + CO2 (the key step in the catalytic cycle of the alpha-ketoglutarate-dependent dioxygenases is the hydrogen transfer process. A concerted mechanism takes place, where the H atom transfer happens simultaneously with the electron transfer from taurine to the Fe=O cofactor) [Alvarez-Barcia 2017]
Natural substrates and products in Escherichia coli: taurine + 2-oxoglutarate + O2 -> sulfite + aminoacetaldehyde + succinate + CO2 (enables the use of taurine as sulfur source) [Elkins 2002, O'Brien 2003, Price 2005]; taurine + 2-oxoglutarate + O2 -> sulfite + aminoacetaldehyde + succinate + CO2 [Proshlyakov 2004, Riggs-Gelasco 2004, Ye 2010, Matsuda 2012, Knauer 2012, Casey 2013, Davis 2019, Ali 2022, John 2019a, John 2019b]
Substrates and products in Escherichia coli: 1,3-dioxo-2-isoindolineethanesulfonic acid + 2-oxoglutarate + O2 -> sulfite + ? + succinate + CO2 [Eichhorn 1997]; butanesulfonic acid + 2-oxoglutarate + O2 -> sulfite + butanal + succinate + CO2 [Eichhorn 1997]; hexanesulfonic acid + 2-oxoglutarate + O2 -> sulfite + hexanal + succinate + CO2 [Eichhorn 1997]; MOPS + 2-oxoglutarate + O2 -> sulfite + ? + succinate + CO2 [Eichhorn 1997]; pentanesulfonic acid + 2-oxoglutarate + O2 -> sulfite + pentanal + succinate + CO2 [Eichhorn 1997]; taurine + 2-oxoglutarate + O2 -> sulfite + aminoacetaldehyde + succinate + CO2 (no substrates are methanesulfonic acid, ethanesulfonic acid, isethionic acid, 2-bromoethanesulfonic acid, L-cysteic acid, sulfosuccinate, 4-aminobenzenesulfonic acid, 2-(4-pyridyl)ethanesulfonic acid, N-phenyltaurine) [Eichhorn 1997]; taurine + alpha-ketoadipate + O2 -> sulfite + aminoacetaldehyde + pentan-1,5-dioic acid + CO2 (alpha-ketoadipate is less active than 2-oxoglutarate, no activity with pyruvate, alpha-ketobutyrate, alpha-ketovalerate, alpha-ketocaproate, alpha-ketoisovalerate and oxalacetat) [Eichhorn 1997]; taurine + 2-oxoglutarate + O2 -> sulfite + aminoacetaldehyde + succinate + CO2 [Elkins 2002, O'Brien 2003, Price 2005, Luo 2006, Kalliri 2005, de Visser 2007, Bollinger 2005, Koehntop 2006, Grzyska 2007b, Henderson 2015]; 2-oxoglutarate + 2-methylaminoethane-1-sulfonic acid + O2 -> methylaminoacetaldehyde + succinate + sulfite + CO2 (assay at pH 6.2, 30°C) [McCusker 2009a]; N-methyltaurine + 2-oxoglutarate + O2 -> CO2 + succinate + sulfite + methylaminoacetaldehyde [McCusker 2009b]; taurine + 2-oxoglutarate + O2 -> CO2 + succinate + sulfite + aminoacetaldehyde [McCusker 2009b]; taurine + 2-oxoglutarate + O2 -> sulfite + aminoacetaldehyde + succinate + CO2 (reaction mechanism via two accumulating, kinetically competent intermediates upon reaction of the TauD:Fe(II):RKG:taurine complex with O2) [Ye 2010]; 4-aminobutyric acid + 2-oxoglutarate + O2 -> D-2-hydroxy-4-aminobutyric acid + succinate + CO2 (activity with mutant enzyme F206Y is 4.7fold higher than activity with wild-type enzyme) [Wetzl 2016]; 5-aminovaleric acid + 2-oxoglutarate + O2 -> D-2-hydroxy-5-aminovaleric acid + succinate + CO2 (activity with mutant enzyme F206Y is 4.4fold higher than activity with wild-type enzyme) [Wetzl 2016]; 6-aminocaproic acid + 2-oxoglutarate + O2 -> D-2-hydroxy-6-aminocaproic acid + succinate + CO2 (mutant enzyme F206Y shows low activity. No activity with the wild-type enzyme) [Wetzl 2016]
Substrates and products in Escherichia coli: alpha-methyl-beta-alanine + 2-oxoglutarate + O2 -> 3-amino-2-hydroxy-2-methylpropanoic acid + succinate + CO2 (mutant enzyme F206Y shows low activity. No activity with the wild-type enzyme) [Wetzl 2016]; beta-alanine + 2-oxoglutarate + O2 -> D-isoserine + succinate + CO2 (activity with mutant enzyme F206Y is 2.4fold higher than activity with wild-type enzyme) [Wetzl 2016]; butyric acid + 2-oxoglutarate + O2 -> 2-hydroxybutyric acid + succinate + CO2 (mutant enzyme F206Y shows low activity. No activity with the wild-type enzyme) [Wetzl 2016]; propionic acid + 2-oxoglutarate + O2 -> 2-hydroxypropionic acid + succinate + CO2 (mutant enzyme F206Y shows low activity. No activity with the wild-type enzyme) [Wetzl 2016]; valeric acid + 2-oxoglutarate + O2 -> 2-hydroxyvaleric acid + succinate + CO2 (mutant enzyme F206Y shows low activity. No activity with the wild-type enzyme) [Wetzl 2016]; taurine + 2-oxoglutarate + O2 -> sulfite + aminoacetaldehyde + succinate + CO2 (calculations using large cluster models that include key hydrogen bonding interactions in the substrate binding pocket and His70 protonated reproduce experimental rates and selectivity excellently and give a dominant C1-hydroxylation channel leading to R-1-hydroxytaurine products. This is triggered by charged active site residues including a protonated His70 group) [Ali 2022]; taurine + 2-oxoglutarate + O2 -> sulfite + aminoacetaldehyde + succinate + CO2 (the nonheme active site of TauD provides a flexible environment that allows the enzyme to modulate its redox potential reversibly by up to 0.5 V. All three amino acid ligands of the iron center (H99, D101, and H255) are intricately involved in the redox-linked structural rearrangement that also affects the protein backbone) [John 2019a]
Metals and ions in Escherichia coli: Fe2+ (maximal activation between 0.005 and 0.150 mM) [Eichhorn 1997]; Mg2+, Ca2+, Mn2+ or Ni2+ can not replace iron [Eichhorn 1997]; Fe2+ (required, essential cofactor) [Elkins 2002]; Fe2+ (required) [O'Brien 2003, Price 2005, Matsuda 2012]; Fe2+ (required, bound in an open metal coordination site) [Proshlyakov 2004]; Fe2+ (required, forms iron-oxygen complex during the course of reaction) [Riggs-Gelasco 2004]; Fe (the enzyme contains a central iron atom that is held in position by interactions with the side chains of two histidine and an aspartic acid residue) [de Visser 2007]; Fe (catalyzes the hydroxylation of taurine to generate sulfite and aminoacetaldehyde in the presence of O2, alpha-ketoglutarate, and Fe(II)) [Koehntop 2006]; Iron [Muthukumaran 2007]; Cr2+ (Cr(II) replaces Fe2+ and binds stoichiometrically with 2-oxoglutarate to the Fe(II)/2-oxoglutarate binding site of the protein, with additional Cr(II) used to generate a chromophore attributed to a Cr(III)-semiquinone in a small percentage of the sample. Formation of the semiquinone requires the dihydroxyphenylalanine quinone form of Y73, generated by intracellular self-hydroxylation) [Grzyska 2007a]; Fe2+ [Grzyska 2007a]; Iron (ferrous active site, analysis by circular dichroism and magnetic circular dichroism. The excited-state splittings and energies of the two transitions of TauD/FeII are consistent with a distorted 6C resting ferrous site. One of the six ligands is weakly coordinated, and 2-oxoglutarate is bound in a bidentate fashion) [Neidig 2007]; Iron (upon binding Fe(II), anaerobic samples of wild-type TauD and the three active variants generate a weak green chromophore resembling a catecholate-FeI(III)species. The quione oxidation state of dihydroxyphenylalanine reacts with Fe(II) to form this species) [Grzyska 2007b]; Iron (comparative quantum mechanics/molecular mechanics and density functional theory calculations on the oxo-iron species. Protonation of the histidine ligands of iron is essential to reproduce the correct electronic representations of the enzyme. Enzyme is very efficient in reacting with substrates via low reaction barriers) [Godfrey 2008]; Fe3+ (formation of Fe3+-oxyl species as intermediates) [Ye 2009]; Fe2+ (binding structure and role in the kinetic mechanism, overview) [Ye 2010]; Fe2+ (dependent on, mononuclear non-heme iron center, binding structure and kinetics, spectral analysis, overview) [Knauer 2012]; Fe2+ (dependent on, non-heme mononuclear Fe(II) center) [Casey 2013]
Metals and ions in Escherichia coli: Fe2+ (the thermodynamic properties of Fe2+ binding to the 2-His-1-carboxylate facial triad in alpha-ketoglutarate/taurine dioxygenase (TauD) are explored using isothermal titration calorimetry. Direct titrations of Fe2+ into TauD and chelation experiments involving the titration of thylenediaminetetraacetic acid into Fe2+-TauD are performed under an anaerobic environment to yield a binding equilibrium of 2400000 (Kd = 43 nM) and a DELTAG(0) value of -10.1 kcal/mol. Further analysis of the enthalpy/entropy contributions indicates a highly enthalpic binding event, where DELTAH = -11.6 kcal/mol. Investigations into the unfavorable entropy term leads to the observation of water molecules becoming organized within the Fe2+-TauD structure) [Henderson 2015]; Fe2+ (the enzyme has an exceedingly large redox hysteresis between the stable ferric and ferrous forms of up to 468 mV in the wild-type protein and 497 mV in the D101Q variant) [John 2019a]; Co2+ (isothermal titration calorimetry and related biophysical techniques are used to generate complete thermodynamic profiles of Mn2+ and Co2+ binding to the 2-His-1-carboxylate facial triad of TauD) [Li 2018]; Fe2+ (nonheme Fe2+-dependent metalloenzyme. The metal-dependent active site in TauD is formed by two histidine and an aspartate side-chains coordinating to one face of the octahedral coordination geometry (2-His-1-carboxylate facial triad)) [Li 2018]; Mn2+ (isothermal titration calorimetry and related biophysical techniques are used to generate complete thermodynamic profiles of Mn2+ and Co2+ binding to the 2-His-1-carboxylate facial triad of TauD) [Li 2018]; Fe2+ (fully reversible redox-linked conformational changes in three forms of TauD. The hysteresis between the oxidation and reduction Nernstian NPSV profiles arises primarily from isomerization between two separate ferric/ferrous redox couples of the protein) [John 2019b]
Activators (+) in Escherichia coli: ascorbate (50% increase in activity at 0.2-0.8 mM) [Eichhorn 1997]
Inhibitors (-) in Escherichia coli: Co2+ (inhibits activity by 80-95% at 0.01-0.05 mM) [Eichhorn 1997]; Cu2+ (inhibits activity by 80-95% at 0.01-0.05 mM) [Eichhorn 1997]; EDTA (complete inactivation) [Eichhorn 1997]; Zn2+ (inhibits activity by 80-95% at 0.01-0.05 mM) [Eichhorn 1997]; Co2+ (IC50: 0.0019 mM, in the presence of Fe2+; IC50: 0.041 mM) [Kalliri 2005]; N-oxalylglycine [Kalliri 2005]; Ni2+ (IC50: 0.00071 mM, in the presence of Fe2+; IC50: 0.032 mM) [Kalliri 2005]; EDTA [Matsuda 2012]
Ki in Escherichia coli: 0.29 mM for N-oxalylglycine [Kalliri 2005]
IC50 in Escherichia coli: 0.00071 mM for Ni2+ (IC50: 0.00071 mM, in the presence of Fe2+) [Kalliri 2005]; 0.0019 mM for Co2+ (IC50: 0.0019 mM, in the presence of Fe2+) [Kalliri 2005]; 0.032 mM for Ni2+ (IC50: 0.032 mM) [Kalliri 2005]; 0.041 mM for Co2+ (IC50: 0.041 mM) [Kalliri 2005]
KM in Escherichia coli: 0.011 mM for 2-oxoglutarate [Eichhorn 1997]; 0.055 mM for taurine [Eichhorn 1997]; 0.145 mM for MOPS [Eichhorn 1997]; 0.485 mM for 1,3-dioxo-2-isoindolineethanesulfonic acid [Eichhorn 1997]; 0.59 mM for pentanesulfonic acid [Eichhorn 1997]; 1.49 mM for butanesulfonic acid [Eichhorn 1997]; 1.51 mM for hexanesulfonic acid [Eichhorn 1997]; 0.009 mM for 2-oxoglutarate (wild type enzyme, in the presence of taurine) [Luo 2006]; 0.012 mM for 2-oxoglutarate (mutant enzyme Y73I, in the presence of taurine) [Luo 2006]; 0.015 mM for 2-oxoglutarate (mutant enzyme Y73I, without taurine) [Luo 2006]; 0.02 mM for 2-oxoglutarate (wild type enzyme, without taurine) [Luo 2006]; 0.048 mM for 2-oxoglutarate (mutant enzyme W98I, in the presence of taurine) [Luo 2006]; 0.052 mM for taurine (wild type enzyme) [Luo 2006]; 0.019 mM for taurine (wild-type, 30°C) [Grzyska 2007b]; 0.019 mM for taurine (mutant H255E, 30°C) [Grzyska 2007b]; 0.021 mM for taurine (mutant H255Q, 30°C) [Grzyska 2007b]; 0.032 mM for 2-oxoglutarate (wild-type, 30°C) [Grzyska 2007b]; 0.055 mM for 2-oxoglutarate (mutant H255E, 30°C) [Grzyska 2007b]; 0.059 mM for 2-oxoglutarate (mutant H255Q, 30°C) [Grzyska 2007b]; 0.061 mM for taurine (mutant D101E, 30°C) [Grzyska 2007b]; 0.081 mM for 2-oxoglutarate (mutant D101E, 30°C) [Grzyska 2007b]; 0.0051 mM for N-methyltaurine (deuterated substrate) [McCusker 2009b]; 0.0056 mM for O2 (deuterated substrate 2-methyltaurine) [McCusker 2009b]; 0.0194 mM for taurine [McCusker 2009b]; 0.041 mM for O2 (commercially available substrate 2-methyltaurine) [McCusker 2009b]; 0.041 mM for O2 (substrate taurine) [McCusker 2009b]; 0.046 mM for O2 (substrate 2-methyltaurine) [McCusker 2009b]; 0.048 mM for N-methyltaurine (commercially available substrate) [McCusker 2009b]; 0.054 mM for N-methyltaurine [McCusker 2009b]; kinetic mechanism, overview [Ye 2010]
kcat in Escherichia coli: 0.06 s-1 for 2-oxoglutarate (wild type enzyme, without taurine) [Luo 2006]; 0.12 s-1 for 2-oxoglutarate (mutant enzyme Y73I, without taurine) [Luo 2006]; 0.14 s-1 for 2-oxoglutarate (mutant enzyme W98I, in the presence of taurine) [Luo 2006]; 1 s-1 for 2-oxoglutarate (mutant enzyme Y73I, in the presence of taurine) [Luo 2006]; 3 s-1 for 2-oxoglutarate (wild type enzyme, in the presence of taurine) [Luo 2006]; 3 s-1 for taurine (wild type enzyme) [Luo 2006]; 0.74 s-1 for taurine (mutant D101E, 30°C) [Grzyska 2007b]; 1.1 s-1 for taurine (mutant H255E, 30°C) [Grzyska 2007b]; 2.7 s-1 for taurine (mutant H255Q, 30°C) [Grzyska 2007b]; 3.3 s-1 for taurine (wild-type, 30°C) [Grzyska 2007b]
kcat/KM in Escherichia coli: 0.00000001 mM-1 s-1 for O2 (substrate 2-methyltaurine) [McCusker 2009b]; 0.000000011 mM-1 s-1 for O2 (deuterated substrate 2-methyltaurine) [McCusker 2009b]; 0.000000012 mM-1 s-1 for O2 (commercially available substrate 2-methyltaurine) [McCusker 2009b]; 0.000000012 mM-1 s-1 for O2 (sustrate taurine) [McCusker 2009b]; 0.000000025 mM-1 s-1 for taurine [McCusker 2009b]
Specific activity in Escherichia coli: 0.012 µmol/min/mg (strain MC4100 grown in sulfate-free minimal medium containing 0.25 mM taurine as sulfur source) [Eichhorn 1997]; 1.64 µmol/min/mg (purified enzyme) [Eichhorn 1997]; 3.56 µmol/min/mg (purified enzyme, pH and temperature not specified in the publication) [Knauer 2012]
Function in Escherichia coli: physiological function (nonheme iron enzyme, activation of C-H bonds) [Ye 2009]; physiological function (important in antibiotic biosynthesis, oxygen sensing, DNA repair, biodegradation of anthropogenic compounds) [McCusker 2009b]; development of a colorimetric assay method, based on the measurement of sulfite using Ellman's reagent, i.e. 2.5 mM 5,5'-dithiobis(2-nitrobenzoic acid), for determination of taurine in commercially available beverages and some biological samples, overview [Matsuda 2012]; metal-to-ligand charge-transfer transition involving the 2-oxoglutarate ligand with a six-coordinate metal center. Taurine does not coordinate the Fe(II) ion, but binds in its close vicinity, leading to loss of the coordinating water molecule. This change of the six-coordinate to five-coordinate Fe(II) center causes a small perturbation of the absorption spectrum [Knauer 2012]; structure-activity analysis, modeling and simulations, overview. Modeling of TauD-(Fe-NO) complex and spectral analysis [Casey 2013]; physiological function (the enzyme is responsible for the microbial catabolism of taurine initiated by hydroxylation of C1) [Davis 2019]; physiological function (the enzyme catalyzes the hydroxylation of taurine eventually leading to sulfite production in Escherichia coli) [Li 2018]; physiological function (the enzyme metabolizes taurine as a sulfur source for sulfur-starved cells. TauD activates taurine via hydrogen atom transfer to an Fe(IV)=O intermediate) [John 2019b]
Post-translational modification in Escherichia coli: Trp128, Trp240, and Trp248 are hydroxylated upon exposure to oxygen [Elkins 2002]
Variants in Escherichia coli: W98I (reduced activity compared to the wild type enzyme) [Luo 2006]; Y73I (reduced activity compared to the wild type enzyme) [Luo 2006]; Y73F (active, but mutant is incapable of formation of a Cr(III)-semiquinone chromophore) [Grzyska 2007a]; H99A (replacement of the residue that contributes the imidazole ligand cis to the oxo group. Density functional theory calculations show that the imidazole is replaced by a water ligand) [Sinnecker 2007]; D101A (no catalytic activity) [Grzyska 2007b]; D101C (no catalytic activity) [Grzyska 2007b]; D101E (about 3-fold increase in Km values) [Grzyska 2007b]; D101H (no catalytic activity) [Grzyska 2007b]; D101N (no catalytic activity) [Grzyska 2007b]; D101Q (no catalytic activity) [Grzyska 2007b]; H255A (no catalytic activity) [Grzyska 2007b]; H255C (no catalytic activity) [Grzyska 2007b]; H255D (no catalytic activity) [Grzyska 2007b]; H255E (about 2-fold increase in Km value of 2-oxoglutarate) [Grzyska 2007b]; H255N (no catalytic activity) [Grzyska 2007b]; H255Q (about 2-fold increase in Km value of 2-oxoglutarate) [Grzyska 2007b]; H99A (no catalytic activity) [Grzyska 2007b]; H99C (no catalytic activity) [Grzyska 2007b]; H99D (no catalytic activity) [Grzyska 2007b]; H99E (no catalytic activity) [Grzyska 2007b]; H99N (no catalytic activity) [Grzyska 2007b]; H99Q (no catalytic activity) [Grzyska 2007b]; F159A (decrease in coupling of oxygen activation to C-H cleavage) [McCusker 2009a]; F159G (decrease in coupling of oxygen activation to C-H cleavage) [McCusker 2009a]; F159L (decrease in coupling of oxygen activation to C-H cleavage) [McCusker 2009a]; F159V (decrease in coupling of oxygen activation to C-H cleavage) [McCusker 2009a]; F206Y (the conversions of the improved catalyst increases by at least 140% compared to that of the wild-type enzyme and shows broadened substrate scope) [Wetzl 2016]; D101Q (the variant suppress the conformational change, supporting the involvement in the structural rearrangement. The initial reduction E1/2 in D101Q TauD decreases by 50 mV relative to the wild-type enzyme, reaching comparable values at the end of the reduction. While the initial exponential phase of the oxidationof D101Q is very similar to that of the wild-type protein, oxidation does not continue beyond 100 s) [John 2019a]; H255Q (the variant suppress the conformational change, supporting the involvement in the structural rearrangement. Both the reduction and oxidation E1/2 are lower in H255Q TauD than in wild-type enzyme, with no noticeable oxidative reorganization. The reductive reorganization for this protein reaches saturation after 1200 s) [John 2019a]
Variants in Escherichia coli: H99A (the variant shows a larg net redox change relative to the wild-type protein, suggesting that redox-coupled protonation of H99 is required for high redox potentials of the metal) [John 2019a]
Subunits in Escherichia coli: dimer (2 * 37400, SDS-PAGE) [Eichhorn 1997]; dimer (crystal structure analysis) [Elkins 2002, O'Brien 2003]; Geometric Structure of TauD-{FeNO}7, overview [Ye 2010]; tetramer (4 * 32000, about, sequence calculation, TauDEc is a tetramer in solution and in the crystals, gel filtration and sedimentation velocity analytical ultracentrifugation) [Knauer 2012]
Molecular weight in Escherichia coli: 32410 Da (calculation from gene sequence) [Eichhorn 1997]; 37400 Da (estimated by SDS-PAGE) [Eichhorn 1997]; 81000 Da (gel filtration on Superose 6 and Superose 12 HR) [Eichhorn 1997]; 32000 Da [Bollinger 2005]; 32000 Da (4 * 32000, about, sequence calculation, TauDEc is a tetramer in solution and in the crystals, gel filtration and sedimentation velocity analytical ultracentrifugation) [Knauer 2012]; 110000 Da (gel filtration) [Knauer 2012]; 127000 Da (sedimentation velocity analytical ultracentrifugation) [Knauer 2012]
pH optimum in Escherichia coli: 6.9 [Eichhorn 1997]; 6.2 (assay at) [McCusker 2009a]; 7 (assay at) [Matsuda 2012]; 8 (assay at) [Henderson 2015]
Temperature optimum in Escherichia coli: 30 °C (assay at) [McCusker 2009a, Matsuda 2012]; 37 °C (assay at) [Henderson 2015]
Thermal stability in Escherichia coli: 30 °C (incubation at 30°C leads to rapid inactivation, effect is enhanced by ascorbate and not due to oxidation of the enzyme-bound ferrous iron) [Eichhorn 1997]
Storage in Escherichia coli: -20°C, phosphate buffer, 16% glycerol, 10 weeks, activity increases 4-fold [Eichhorn 1997]; -20°C, phosphate buffer, without glycerol, 3 weeks, more than 50% loss of activity [Eichhorn 1997]
Crystal structure in Escherichia coli: hanging drop method, inclusion of taurine and 2-oxoglutarate is absolutely required for crystal formation [Elkins 2002]; presence of taurine is required for crystal growth [O'Brien 2003]; electron spin echo-detected EPR spectrum ESE and deuterium electron spin echo envelope modulation spectrum ESEEM of the Fe(II)-NO form of the enzyme treated with 2-oxoglutarate and taurine [Muthukumaran 2007]; density functional theory calculations based on a series of models for the key intermediate with the Fe(IV) ion coordinated by the expected two imidazoles from His99 and His255, two carboxylates, succinate and Asp101, and oxo ligands. Calculated parameters of distorted octahedral models for the intermediate, in which one of the carboxylates serves as a monodentate ligand and the other as a bidentate ligand, and a trigonal bipyramidal model, in which both carboxylates serve as monodentate ligands, agree well with the experimental parameters [Sinnecker 2007]; comparative quantum mechanics/molecular mechanics and density functional theory calculations on the oxo-iron species. Protonation of the histidine ligands of iron is essential to reproduce the correct electronic representations of the enzyme. Enzyme is very efficient in reacting with substrates via low reaction barriers [Godfrey 2008]; enzyme with bound substrate taurine, crystal structure analysis at 2.5 A resolution [Casey 2013]; hanging drop vapor diffusion method, crystals of Escherichia coli TauD are grown in the presence of vanadyl, taurine, and the coproduct succinate yield a 1.73 A resolution structure containing two molecules in the asymmetric unit [Davis 2019]
Cloning in Escherichia coli: expressed in Escherichia coli as His-tag fusion protein [O'Brien 2003]; expression of His-tagged TauD in Escherichia coli strain BL21(DE3) [Matsuda 2012]; expression in Escherichia coli BL21(DE3) [Wetzl 2016]; overexpression in Escherichia coli BL21(DE3) cells harboring plasmid pME4141 [Henderson 2015]; overexpression in BL21(DE3) Escherichia coli [Davis 2019]
Purification in Escherichia coli: two-step purification from overexpressing Escherichia coli to apparent homogeneity [Eichhorn 1997]; recombinant protein using His-tag [O'Brien 2003]; DEAE-Sepharose column chromatography and HP phenyl-Sepharose column chromatography [Kalliri 2005]; dialysis against 25 mM Tris buffer at pH 8.0 [Koehntop 2006]; recombinant His-tagged TauD from Escherichia coli strain BL21(DE3) by nickel affinity chromatography [Matsuda 2012]
Application in Escherichia coli: biotechnology (model system for non-heme iron oxygenases) [McCusker 2009b]; analysis (development of a colorimetric assay method for determination of taurine in commercially available beverages and some biological samples using the taurine dioxygenase. Taurine determination in food control, biological research, and diagnoses based on urinary taurine concentration) [Matsuda 2012]
Names used in Escherichia coli: TauD [Elkins 2002, O'Brien 2003, Price 2005, Proshlyakov 2004, Riggs-Gelasco 2004, Kalliri 2005, de Visser 2007, Bollinger 2005, Koehntop 2006, Ye 2009, McCusker 2009a, McCusker 2009b, Ye 2010, Knauer 2012, Casey 2013, Wetzl 2016, Henderson 2015, Alvarez-Barcia 2017, Davis 2019, Ali 2022, John 2019a, Li 2018, John 2019b]; taurine/alpha-ketoglutarate dioxygenase [Elkins 2002, O'Brien 2003, Proshlyakov 2004, de Visser 2007, Koehntop 2006, Ali 2022, Li 2018]; taurine:alpha-ketoglutarate dioxygenase [Price 2005, Riggs-Gelasco 2004, Ye 2010]; Fe(II)/2-oxoglutarate-dependent taurine dioxygenase [Luo 2006]; taurine (2-aminoethanesulfonate)/2-oxoglutarate dioxygenase [Luo 2006]; taurine/2-oxoglutarate dioxygenase [Luo 2006]; taurine/alpha-ketoglutarate-dependent dioxygenase [Kalliri 2005]; taurine/alphaKGD [de Visser 2007]; taurine/alphaKG dioxygenase [Bollinger 2005]; taurine: alpha-ketoglutarate dioxygenase [Bollinger 2005]; 2-aminoethanesulfonic acid/alpha-ketoglutarate dioxygenase [Koehntop 2006]; taurine-alpha-ketoglutarate dioxygenase [Ye 2009]; taurine alpha-ketoglutarate dioxygenase [McCusker 2009a]; taurine alpha ketoglutarate dioxygenase [McCusker 2009b]; TauD-{FeNO}7 [Ye 2010]; Fe(II)/alpha-ketoglutarate-dependent taurine dioxygenase [Knauer 2012]; taurine hydroxylase [Casey 2013]; alpha-ketoglutarate/taurine dioxygenase [Henderson 2015]; taurine:2OG dioxygenase [Davis 2019]

References:
[Eichhorn 1997] Eichhorn, E.; Van der Ploeg, J.R.; Kertesz, M.A.; Leisinger, T. Characterization of alpha-ketoglutarate-dependent taurine dioxygenase from Escherichia coli (1997), J. Biol. Chem., 272, 23031-23036.
[Elkins 2002] Elkins, J.M.; Ryle, M.J.; Clifton, I.J.; Dunning Hotopp, J.C.; Lloyd, J.S.; Burzlaff, N.I.; Baldwin, J.E.; Hausinger, R.P.; Roach, P.L. X-ray crystal structure of Escherichia coli taurine/alpha-ketoglutarate dioxygenase complexed to ferrous iron and substrates (2002), Biochemistry, 41, 5185-5192.
[O'Brien 2003] O'Brien, J.R.; Schuller, D.J.; Yang, V.S.; Dillard, B.D.; Lanzilotta, W.N. Substrate-induced conformational changes in Escherichia coli taurine/alpha-ketoglutarate dioxygenase and insight into the oligomeric structure (2003), Biochemistry, 42, 5547-5554.
[Price 2005] Price, J.C.; Barr, E.W.; Hoffart, L.M.; Krebs, C.; Bollinger, J.M., Jr. Kinetic dissection of the catalytic mechanism of taurine:alpha-ketoglutarate dioxygenase (TauD) from Escherichia coli (2005), Biochemistry, 44, 8138-8147.
[Proshlyakov 2004] Proshlyakov, D.A.; Henshaw, T.F.; Monterosso, G.R.; Ryle, M.J.; Hausinger, R.P. Direct detection of oxygen intermediates in the non-heme Fe enzyme taurine/alpha-ketoglutarate dioxygenase (2004), J. Am. Chem. Soc., 126, 1022-1023.
[Riggs-Gelasco 2004] Riggs-Gelasco, P.J.; Price, J.C.; Guyer, R.B.; Brehm, J.H.; Barr, E.W.; Bollinger, J.M., Jr.; Krebs, C. EXAFS spectroscopic evidence for an Fe:O Unit in the Fe(IV) intermediate observed during oxygen activation by taurine:alpha-ketoglutarate dioxygenase (2004), J. Am. Chem. Soc., 126, 8108-8109.
[Luo 2006] Luo, L.; Pappalardi, M.B.; Tummino, P.J.; Copeland, R.A.; Fraser, M.E.; Grzyska, P.K.; Hausinger, R.P. An assay for Fe(II)/2-oxoglutarate-dependent dioxygenases by enzyme-coupled detection of succinate formation (2006), Anal. Biochem., 353, 69-74.
[Kalliri 2005] Kalliri, E.; Grzyska, P.K.; Hausinger, R.P. Kinetic and spectroscopic investigation of CoII, NiII, and N-oxalylglycine inhibition of the FeII/alpha-ketoglutarate dioxygenase, TauD (2005), Biochem. Biophys. Res. Commun., 338, 191-197.
[de Visser 2007] de Visser, S.P. Can the peroxosuccinate complex in the catalytic cycle of taurine/alpha-ketoglutarate dioxygenase (TauD) act as an alternative oxidant? (2007), Chem. Commun. (Camb. ), 2007, 171-173.
[Bollinger 2005] Bollinger, J.M.; Price, J.C.; Hoffart, L.M.; Barr, E.W.; Krebs, C. Mechanism of taurine: alpha-ketoglutarate dioxygenase (TauD) from Escherichia coli (2005), Eur. J. Inorg. Chem., 2005, 4245-4254.
[Koehntop 2006] Koehntop, K.D.; Marimanikkuppam, S.; Ryle, M.J.; Hausinger, R.P.; Que, L. Self-hydroxylation of taurine/alpha-ketoglutarate dioxygenase: evidence for more than one oxygen activation mechanism (2006), J. Biol. Inorg. Chem., 11, 63-72.
[Muthukumaran 2007] Muthukumaran, R.B.; Grzyska, P.K.; Hausinger, R.P.; McCracken, J. Probing the iron-substrate orientation for taurine/alpha-ketoglutarate dioxygenase using deuterium electron spin echo envelope modulation spectroscopy (2007), Biochemistry, 46, 5951-5959.
[Grzyska 2007a] Grzyska, P.K.; Hausinger, R.P. Cr(II) reactivity of taurine/alpha-ketoglutarate dioxygenase (2007), Inorg. Chem., 46, 10087-10092.
[Neidig 2007] Neidig, M.L.; Brown, C.D.; Light, K.M.; Fujimori, D.G.; Nolan, E.M.; Price, J.C.; Barr, E.W.; Bollinger, J.M.; Krebs, C.; Walsh, C.T.; Solomon, E.I. CD and MCD of CytC3 and taurine dioxygenase: role of the facial triad in alpha-KG-dependent oxygenases (2007), J. Am. Chem. Soc., 129, 14224-14231.
[Sinnecker 2007] Sinnecker, S.; Svensen, N.; Barr, E.W.; Ye, S.; Bollinger, J.M.; Neese, F.; Krebs, C. Spectroscopic and computational evaluation of the structure of the high-spin Fe(IV)-oxo intermediates in taurine: alpha-ketoglutarate dioxygenase from Escherichia coli and its His99Ala ligand variant (2007), J. Am. Chem. Soc., 129, 6168-6179.
[Grzyska 2007b] Grzyska, P.K.; Mueller, T.A.; Campbell, M.G.; Hausinger, R.P. Metal ligand substitution and evidence for quinone formation in taurine/alpha-ketoglutarate dioxygenase (2007), J. Inorg. Biochem., 101, 797-808.
[Godfrey 2008] Godfrey, E.; Porro, C.S.; de Visser, S.P. Comparative quantum mechanics/molecular mechanics (QM/MM) and density functional theory calculations on the oxo-iron species of taurine/alpha-ketoglutarate dioxygenase (2008), J. Phys. Chem. A, 112, 2464-2468.
[Ye 2009] Ye, S.; Neese, F. Quantum chemical studies of C-H activation reactions by high-valent nonheme iron centers (2009), Curr. Opin. Chem. Biol., 13, 89-98.
[McCusker 2009a] McCusker, K.P.; Klinman, J.P. Modular behavior of tauD provides insight into the origin of specificity in alpha-ketoglutarate-dependent nonheme iron oxygenases (2009), Proc. Natl. Acad. Sci. USA, 106, 19791-19795.
[McCusker 2009b] McCusker, K.; Klinman, J. Facile synthesis of 1,1-[2H2]-2-methylaminoethane-1-sulfonic acid as a substrate for taurine a ketoglutarate dioxygenase (TauD) (2009), Tetrahedron Lett., 50, 611-613.
[Ye 2010] Ye, S.; Price, J.C.; Barr, E.W.; Green, M.T.; Bollinger, J.M.; Krebs, C.; Neese, F. Cryoreduction of the NO-adduct of taurine:alpha-ketoglutarate dioxygenase (TauD) yields an elusive {FeNO}(8) species (2010), J. Am. Chem. Soc., 132, 4739-4751.
[Matsuda 2012] Matsuda, M.; Asano, Y. A simple assay of taurine concentrations in food and biological samples using taurine dioxygenase (2012), Anal. Biochem., 427, 121-123.
[Knauer 2012] Knauer, S.H.; Hartl-Spiegelhauer, O.; Schwarzinger, S.; Haenzelmann, P.; Dobbek, H. The Fe(II)/alpha-ketoglutarate-dependent taurine dioxygenases from Pseudomonas putida and Escherichia coli are tetramers (2012), FEBS J., 279, 816-831.
[Casey 2013] Casey, T.M.; Grzyska, P.K.; Hausinger, R.P.; McCracken, J. Measuring the orientation of taurine in the active site of the non-heme Fe(II)/alpha-ketoglutarate-dependent taurine hydroxylase (TauD) using electron spin echo envelope modulation (ESEEM) spectroscopy (2013), J. Phys. Chem. B, 117, 10384-10394.
[Wetzl 2016] Wetzl, D.; Bolsinger, J.; Nestl, B.; Hauer, B. alpha-Hydroxylation of carboxylic acids catalyzed by taurine dioxygenase (2016), ChemCatChem, 8, 1361-1366 .
[Henderson 2015] Henderson, K.L.; Mueller, T.A.; Hausinger, R.P.; Emerson, J.P. Calorimetric assessment of Fe(2+) binding to ?-ketoglutarate/taurine dioxygenase ironing out the energetics of metal coordination by the 2-His-1-carboxylate facial triad (2015), Inorg. Chem., 54, 2278-2283 .
[Alvarez-Barcia 2017] Alvarez-Barcia, S.; Kaestner, J. Atom tunneling in the hydroxylation process of taurine/alpha-ketoglutarate dioxygenase identified by quantum mechanics/molecular mechanics simulations (2017), J. Phys. Chem. B, 121, 5347-5354 .
[Davis 2019] Davis, K.M.; Altmyer, M.; Martinie, R.J.; Schaperdoth, I.; Krebs, C.; Bollinger, J.M.; Boal, A.K. Structure of a ferryl mimic in the archetypal iron(II)- and 2-(oxo)-glutarate-dependent dioxygenase, TauD (2019), Biochemistry, 58, 4218-4223 .
[Ali 2022] Ali, H.S.; de Visser, S.P. Electrostatic perturbations in the substrate-binding pocket of taurine/alpha-ketoglutarate dioxygenase determine its selectivity (2022), Chemistry, 28, e202104167 .
[John 2019a] John, C.W.; Hausinger, R.P.; Proshlyakov, D.A. Structural origin of the large redox-linked reorganization in the 2-oxoglutarate dependent oxygenase, TauD (2019), J. Am. Chem. Soc., 141, 15318-15326 .
[Li 2018] Li, M.; Henderson, K.L.; Martinez, S.; Hausinger, R.P.; Emerson, J.P. The Irving-Williams series and the 2-His-1-carboxylate facial triad a thermodynamic study of Mn2+, Fe2+, and Co2+ binding to taurine/?-ketoglutarate dioxygenase (TauD) (2018), J. Biol. Inorg. Chem., 23, 785-793.
[John 2019b] John, C.W.; Swain, G.M.; Hausinger, R.P.; Proshlyakov, D.A. Strongly coupled redox-linked conformational switching at the active site of the non-heme iron-dependent dioxygenase, TauD (2019), J. Phys. Chem. B, 123, 7785-7793 .